Curated chemical-gene interactions, Comparative Toxicogenomics Database
Organism: Mus musculus

The compound results in decreased expression of mRNA:
- Ablim1, Adhfe1, Afg3l1, Agxt, Banp, Calr, Cbs, Cers6, Cgn, Cpn1, Ctsl, Cyp26a1, Cyp3a13, Ddost, Dnajc12, Dxo, Eaf2, Eef1g, Etf1, Fam124a, Fam25a, Fto, G3bp2, Gan, Glo1, Grb2, Gtf2ird1, Gucd1, Htt, Ifit3, Insig2, Irgm1, Jak1, Jpx, Kyat3, Lifr, Lin7a, Llph, Lmbr1l, Lpl, Maged1, Mmab, Mmut, Nphp3, Npm1, Nr3c2, Nrdc, Nsd3, Nucb2, Or2h2b, Or51ab3, Orm1, Os9, Phospho1, Plce1, Pm20d1, Pmvk, Pnpla7, Pomk, Prmt3, Pros1, Psmd2, Ptpra, Rabl3, Rbpms, Saa3, Scap, Sdc4, Sdf2l1, Sec24d, Septin11, Slc17a1, Slco2a1, Smagp, Speer6-ps1, Strap, Syvn1, Taf5, Tapt1, Tfe3, Tifa, Tmem50a, Tuba4a, Tubgcp5, Uba1, Vmn2r53, Zbtb16, Zc3h13, Zfp36l2 (PMID 34850242)

The compound results in increased expression of mRNA:
- Abca2, Abhd6, Acy3, Amdhd1, Anapc2, Apoc1, Atp2b4, Bcorl1, Ccdc62, Cox7a2, Crbn, Cyp7a1, Dhx37, Dlgap4, E2f5, Eef2k, Fastkd3, Fbxo33, Fmo2, Foxa2, Gabbr1, Gas2, Gnpat, Gon4l, Gpatch2l, Gpr107, Hectd2, Hspa1b, Ilkap, Hacl2, Kdsr, Lpin1, Madd, Man1b1, Manea, Mat1a, Mcee, Miga2, Mme, Mocs1, Mroh2a, Mylk, Nasp, Nt5dc3, Pigo, Pitpnm1, Plcb3, Psmf1, Ptk2b, Rpp40, Samm50, Sap30bp, Slc22a15, Slc22a23, Slc25a48, Slc26a1, Sugt1, Sult1a1, Taf11, Tmem267, Tmtc2, Tns1, Tsc2, Ulk1, Usp3, Wdr12, Xdh, Ythdc2, Zfp146, Zfp644, Zfp874b (PMID 34850242)

Compound: benoxacor (MeSH C085163)
